A drug group

## Class
- Blood modifier agent
- DG02016  Hemostatics
- DG02014  Blood coagulation accelerant
- DG02013  Blood coagulation factor

Name of this drug group: Blood coagulation factor VII
KEGG drug group DG00172

## Members
- D00172  Eptacog alfa (INN); Eptacog alfa (activated) (genetical recombination) (JAN)  <JP/US>
- D10139  Vatreptacog alfa (activated) (genetical recombination) (JAN); Vatreptacog alfa (activated) (INN)

## Comment
- ATC code: B02BD05
